MNXR152912: O-acetyl-L-homoserine acetate-lyase

Reaction: thiosulfate + O Acetyl L homoserine + Thioredoxin = L-homocysteine + acetate + sulfite + thioredoxin disulfide
Not balanced or not checked.
EC numbers: 2.5.1.49 (O-acetylhomoserine aminocarboxypropyltransferase)

The same reaction in each source database:
- BiGG AHAL (O-acetyl-L-homoserine acetate-lyase): Acetate + H+ + L-Homocysteine + Sulfite + Oxidized thioredoxin = O Acetyl L homoserine C6H11NO4 + Reduced thioredoxin + Thiosulfate
- BiGG HCYSS2: Acetate + H+ + L-Homocysteine + Sulfite + Oxidized thioredoxin = Reduced thioredoxin + Thiosulfate + O Acetyl L homoserine C6H11NO4
